Flavonoid biosynthesis in Secale cereale (Rye)

Class: Secondary metabolite biosynthesis

Member: Chalcone synthase 1, gene CHS1, UniProt P53414, EC 2.3.1.74
  (E)-4-coumaroyl-CoA + 3 malonyl-CoA + 3 H(+) = 2',4,4',6'-tetrahydroxychalcone + 3 CO2 + 4 CoA [RHEA:11128]
  Function: The primary product of this enzyme is 4,2',4',6'-tetrahydroxychalcone (also termed naringenin-chalcone or chalcone) which can under specific conditions spontaneously isomerize into naringenin.
Member: Chalcone synthase 2, gene CHS2, UniProt P53415, EC 2.3.1.74
  (E)-4-coumaroyl-CoA + 3 malonyl-CoA + 3 H(+) = 2',4,4',6'-tetrahydroxychalcone + 3 CO2 + 4 CoA [RHEA:11128]
